Metabolic activation pathway of FAU
Simultaneous determination of 1-(2′-deoxy-2′-fluoro-β-D-arabinofuranosyl) uracil (FAU) and 1-(2′-deoxy-2′-fluoro- β-D-arabinofuranosyl 5-methyluracil (FMAU) in human plasma by liquid chromatography/tandem mass spectrometry. Richard Wiegand, et al. J Chromatogr B Analyt Technol Biomed Life Sci. ;0:64-70. PMC3760386, F1

Metabolic activation pathway of FAU []. FAU is first phosphorylated by intracellular thymidine kinase (TK) to form 1-(2-deoxy-2-fluoro-β-D-arabinofuranosyl) uracil monophosphate (FAUMP), which is then methylated by thymidine synthase (TS) to form methylated product FMAUMP [1-(2-deoxy-2-fluoro- β-D-arabinofuranosyl) 5-methyluracil monophosphate]. The methylated product FMAU can be incorporated into DNA and thus causing cell death.
